EC 2.4.1.66: procollagen glucosyltransferase (BRENDA) (part 2 of 3)
Reaction: UDP-glucose + (2S,5R)-5-O-(beta-D-galactosyl)-5-hydroxy-L-lysine-[procollagen] = UDP + (2S,5R)-5-O-[alpha-D-glucosyl-(1->2)-beta-D-galactosyl]-5-hydroxy-L-lysine-[procollagen]

Activators (+):
- enzyme activity is dependent on aging of IMR-90 cells; Homo sapiens [Carnicero 1981]
- not activated by folate; Gallus gallus [Myllylä 1975]
- training increases GGT activity in gastrocnemius in non-diabetic rats, in combination with diabetes the activity remains constant; Rattus norvegicus [Han 1995]
- bovine serum albumin (50% activation of pure enzyme); Gallus gallus [Myllylä 1979]
- dithiothreitol (activation, optimal concentration: 1 mM); Gallus gallus [Myllylä 1976]

Inhibitors (-):
- membrane-bound enzyme: not inhibited by 100 mM D-glucosamine, 10 mM N-ethylmaleimide, 50 mM glucosylgalactosylhydroxylysine, soluble enzyme: not inhibited by 75 mM glucosylgalactosylhydroxylysine; Homo sapiens [Smith 1977]
- not inhibited by D-glucose, N-acetylglucosamine, N-acteylgalactosamine, Triton X-100, delta-hydroxylysine; Homo sapiens [Barber 1971]
- not inhibited by Mg2+; Gallus gallus [Myllylä 1979]
- total GGT activity decreases in vastus lateralis, rectus femoris and gastrocnemius muscles in streptozotocin-induced diabetic rats; Rattus norvegicus [Han 1995]
- Acetylsalicylic acid (aspirin); Homo sapiens [Barber 1971]
- ADP; Homo sapiens [Barber 1971]
- AMP; Homo sapiens [Barber 1971]
- Ca2+ (5-10 mM: 10-15% inhibition of Mn2+-activated enzyme); Gallus gallus [Myllylä 1979]
- cAMP (4.5 mM: 26% inhibition); Homo sapiens [Barber 1971]
- Carminic acid (non-competitive, mechanism); Rattus norvegicus [Chang 1982]
- Cd2+ (inhibits Mn2+-activated enzyme); Gallus gallus [Myllylä 1979]
- Co2+ (inhibits at high concentrations, inhibits Mn2+-activated enzyme); Gallus gallus [Myllylä 1979]
- Cu2+ (inhibits Mn2+-activated enzyme); Gallus gallus [Myllylä 1979]
- D-glucosamine; Homo sapiens [Barber 1971]
- EDTA; Cavia porcellus, Gallus gallus [Bosmann 1968, Myllylä 1979]
- Fe2+ (inhibits at high concentrations); Gallus gallus [Myllylä 1979]
- Fe3+ (inhibits Mn2+-activated enzyme, 0.03 mM: 27% inhibition of activity with 0.01 mM Mn2+ and 0.035 mM UDP-glucose); Gallus gallus [Myllylä 1979]
- Mn2+ (soluble enzyme, above 50 mM); Homo sapiens [Smith 1977]
- Mn2+-UDP-complex (competitive inhibition to UDP-glucose, non-competitive to collagen); Gallus gallus [Myllylä 1979]
- Ni2+ (inhibits Mn2+-activated enzyme); Gallus gallus [Myllylä 1979]
- p-chloromercuribenzoate (membrane-bound enzyme, 6 and 10 mM: 54% inhibition); Homo sapiens [Smith 1977]
- p-hydroxymercuribenzoate (1 mM: complete inhibition); Homo sapiens [Barber 1971]
- p-mercuribenzoate (0.0007 mM: 50% inhibition, substrates plus Mn2+ or Mn2+ alone partially protect); Gallus gallus [Myllylä 1976]
- sucrose (membrane-bound enzyme, 0.42 M: 88% inhibition, also inhibits soluble enzyme); Homo sapiens [Smith 1977]
- UDP (competitive to UDP-glucose; membrane-bound enzyme, 6 mM: complete inhibition; non-competitive to galactosylhydroxylysine; product inhibition); Homo sapiens [Smith 1977]
- UDP (competitive to UDP-glucose; non-competitive to collagen; product inhibition); Gallus gallus [Myllylä 1979]
- UDP (product inhibition); Homo sapiens [Barber 1971]
- UTP (membrane-bound enzyme, 6 mM: complete inhibition); Homo sapiens [Smith 1977]
- Zn2+ (kinetics); Gallus gallus [Myllylä 1979]

Ki:
- 0.003 mM for UDP; Gallus gallus [Myllylä 1979]
- 0.004 mM for Mn2+-UDP-complex; Gallus gallus [Myllylä 1979]

KM:
- Km: 0.5-1.0 mg/ml, denatured citrate soluble rat skin collagen; Rattus norvegicus [Kivirikko 1982]
- Km: 1.5 mg/ml, alpha-chain of chicken skin collagen; Homo sapiens [Smith 1977]
- Km: 14 mg/ml, gelatinized calf skin collagen; Gallus gallus [Myllylä 1975]
- Km: 4 mg/ml, denatured citrate soluble rat skin collagen; Homo sapiens [Rautavuoma 2002]
- Km: 4.5 mg/ml, calf skin gelatin; Rattus norvegicus [Chang 1982]
- Km: 7-14 mg/ml, gelatinized calf skin collagen; Gallus gallus [Kivirikko 1982]
- kinetic study; Gallus gallus, Homo sapiens [Myllylä 1975, Smith 1977]
- 0.002 mM for D-galactosylhydroxylysine (bound in purified alpha1-chain of chicken skin collagen, value based on actual amount of galactosylhydroxylysine-residues of alpha1-chain); Homo sapiens [Smith 1977]
- 0.0021 mM for calf skin collagen; Homo sapiens [Carnicero 1981]
- 0.003-0.006 mM for D-galactosylhydroxylysine (galactosylhydroxylysyl acceptor sites); Gallus gallus [Kivirikko 1982]
- 0.005 mM for UDP-glucose (membrane-bound enzyme); Homo sapiens [Smith 1977]
- 0.006-0.007 mM for UDP-glucose (at high Mn2+-concentration, 2 Mn2+ bound); Gallus gallus [Myllylä 1979]
- 0.0074 mM for UDP-glucose; Homo sapiens [Leunis 1980]
- 0.0167 mM for UDP-glucose; Rattus norvegicus [Chang 1982]
- 0.017 mM for UDP-glucose (recombinant LH3/GGT); Homo sapiens [Wang 2002b]
- 0.025 mM for UDP-glucose (at low Mn2+-concentration, 1 Mn2+ bound); Gallus gallus [Myllylä 1979]
- 0.026 mM for D-galactosylhydroxylysine; Homo sapiens [Carnicero 1981]
- 0.029 mM for TDP-glucose (soluble enzyme); Homo sapiens [Smith 1977]
- 0.03 mM for UDP-glucose; Gallus gallus [Myllylä 1975]
- 0.048 mM for UDP-glucose (calf skin collagen as acceptor); Homo sapiens [Carnicero 1981]
- 0.15 mM for UDP-glucose (recombinant LH3/GGT); Homo sapiens [Rautavuoma 2002]
- 0.167 mM for Collagen (denatured citrate-soluble calf skin collagen); Bos taurus [Henkel 1975]
- 0.28 mM for Collagen (acetic acid-soluble collagen from alkali-treated calf arterial tissue); Bos taurus [Henkel 1975]
- 0.33 mM for Collagen (beta12-component of calf skin collagen); Bos taurus [Henkel 1975]
- 0.63 mM for Collagen (alpha-chain of calf skin collagen); Bos taurus [Henkel 1975]
- 2.5 mM for D-galactosylsphingosine; Gallus gallus [Anttinen 1978]
- 2.75 mM for D-galactosylhydroxylysine; Homo sapiens [Leunis 1980]
- 3.8 mM for D-galactosylhydroxylysine (membrane-bound enzyme); Homo sapiens [Smith 1977]

kcat:
- 0.7 mol of glucosylgalactosylhydroxylysine residues formed per s per mol of enzyme; Gallus gallus [Anttinen 1978]

Specific activity:
- 25 DMP/microg soluble protein, control group, activitiy in lymphoblastoid cells; Homo sapiens [Salo 2008]
- 25 DPM/microl serum, patient with mutation of the lysyl hydroxylase 3 gene; Homo sapiens [Salo 2008]
- 5 DPM/microg soluble protein, patient with mutation of the lysyl hydroxylase 3 gene, activitiy in lymphoblastoid cells; Homo sapiens [Salo 2008]
- 800 DPM/microl serum, control group; Homo sapiens [Salo 2008]
- 0.0019 µmol/min/mg (purified soluble enzyme); Homo sapiens [Smith 1977]
- 0.0033 µmol/min/mg (enzyme from embryo cartilage); Gallus gallus [Myllylä 1976]
- 0.0073 µmol/min/mg (purified enzyme from plasma); Homo sapiens [Leunis 1980]
- 0.031-0.041 µmol/min/mg (enzyme from whole embryo); Gallus gallus [Myllylä 1976]
- 0.046 µmol/min/mg; Gallus gallus [Anttinen 1976]
- 0.065-0.082 µmol/min/mg; Gallus gallus [Risteli 1976]
- 0.1 µmol/min/mg (purified enzyme from blood platelets); Homo sapiens [Leunis 1980]
- 0.33 µmol/min/mg (GGT activity of LH3); Homo sapiens [Wang 2002b]
- 0.43 µmol/min/mg; Gallus gallus [Myllylä 1977]
- 0.57 µmol/min/mg; Gallus gallus [Kivirikko 1982, Anttinen 1978]

Function:
- malfunction (an impairment of lysyl hydroxylase 3 function significantly affects type I collagen fibrillogenesis); Mus musculus [Sricholpech 2012]
- malfunction (disorders of LH3 with a unique phenotype causing severe morbidity as a result of feauters that overlap with collagen disorders); Homo sapiens [Salo 2008]
- malfunction (lysyl hydroxylase 3-mediated glucosylation occurs at specific sites in collagen, including cross-linking sites, and suppression of this modification results in defective collagen and mineralization); Homo sapiens [Sricholpech 2012]
- metabolism (lysyl hydroxylase 3 functions as glucosyltransferase in type I collagen); Homo sapiens [Sricholpech 2012]
- metabolism (the enzyme is commonly involved in biosynthesis of collagenous proteins); Homo sapiens [Risteli 2014]
- physiological function (fibroblast cell surface recruitment of matrix metalloproteinase-9 via its fibronectin-like domain by lysyl hydroxylase 3 induces transforming growth factor-beta activation and myofibroblast differentiation); Homo sapiens [Dayer 2015]
- physiological function (forms part of the many posttranslational modifications required during collagen biosynthesis); Homo sapiens [Salo 2008]
- physiological function (the lysyl hydroxylase 3-mediated glucosylation occurs at the specific molecular loci in the type I collagen molecule and plays critical roles in controlling collagen cross-linking, fibrillogenesis, and mineralization); Homo sapiens [Sricholpech 2012]
- physiological function (the major function of lysyl hydroxylase 3 in osteoblasts is to glucosylate galactosylhydroxylysine residues in type I collagen); Mus musculus [Sricholpech 2012]
- physiological function organization of the extracellular matrix and cytoskeleton; Mus musculus, Homo sapiens [Risteli 2009]

Expression:
- exogenous type VII collagen do not alter enzyme expression in cultured recessive dystrophic epidermolysis bullosa keratinocytes; Homo sapiens [Watt 2015]
- 67% expression of LH3 in humans with epidermolysis bullosa simplex (down-regulated); Homo sapiens [Risteli 2009]
- decrease in lysyl hydroxylase 3 in LH3 knock-out mice (down-regulated); Mus musculus [Risteli 2009]
- down-regulated (enzyme levels are reduced in patients with recessive dystrophic epidermolysis bullosa); Homo sapiens [Watt 2015]

Localisation:
- cell surface; Homo sapiens [Wang 2012]
- cytoplasm (5-10% of the total activity is surface-bound, the rest is of cytoplasmic origin); Homo sapiens [Smith 1977]
- endoplasmic reticulum; Mus musculus [Salo 2006]
- endoplasmic reticulum (located within the cisternae of the endoplasmic reticulum); Gallus gallus [Myllylä 1976, Myllylä 1979]
- endoplasmic reticulum (rough and smooth); Gallus gallus [Bortolato 1992]
- endoplasmic reticulum (secretion of the enzyme from the endoplasmic reticulum to the extracellular space occurs via two secretory pathways, which generate two glycoforms. Enzyme molecules found in the cell medium are secreted through the Golgi complex, and the secretion is dependent on lysyl hydroxylase 3 glycosyltransferase activity. Enzyme found on the cell surface bypasses the Golgi complex); Homo sapiens [Wang 2012]
- endoplasmic reticulum rough and smooth; Gallus gallus [Bortolato 1991]
- extracellular; Homo sapiens [Wang 2009, Wang 2012]
- extracellular (liver enzyme); Mus musculus [Salo 2006]
- Golgi apparatus; Gallus gallus [Bortolato 1992, Bortolato 1991]
- intracellular; Gallus gallus [Myllylä 1979]
- intracellular (kidney enzyme); Mus musculus [Salo 2006]
- membrane (associated with membrane structures); Gallus gallus [Myllylä 1976]
- membrane (membrane-bound); Cavia porcellus, Gallus gallus, Homo sapiens [Bosmann 1968, Bortolato 1992, Barber 1971, Smith 1977]
- membrane (membrane-bound and soluble forms in platelets, lymphocytes and granulocytes); Homo sapiens [Leunis 1980]
- membrane membrane-bound; Gallus gallus [Bortolato 1991]
- plasma membrane (5-10% of the total activity is surface-bound, the rest is of cytoplasmic origin); Homo sapiens [Smith 1977]
- plasma membrane (found primarily in); Homo sapiens [Barber 1971]
- soluble; Gallus gallus, Cavia porcellus, Homo sapiens, Rattus norvegicus, Bos taurus, Caenorhabditis elegans [Kivirikko 1982, Wang 2002a, Smith 1977, Wang 2002b]
- soluble (LH3/GGT protein); Homo sapiens [Wang 2002b]
- soluble (membrane-bound and soluble forms in platelets, lymphocytes and granulocytes); Homo sapiens [Leunis 1980]

Source tissue:
- not in erythrocytes; Homo sapiens [Leunis 1980]
- the reduction of the galactosylhydroxylysyl glucosyltransferase activity of LH3 disrupts the localization of type IV collagen, and thus the formation of basement membranes during mouse embryogenesis leading to lethality at embryonic day 9.5-14.5. Survival of hypomorphic embryos and the formation of the basement membrane are directly correlated with the level of galactosylhydroxylysyl glucosyltransferase activity. An LH3-knockout mouse lacks galactosylhydroxylysyl glucosyltransferase. Lysyl hydroxylase 3 is the main molecule responsible for galactosylhydroxylysyl glucosyltransferase activity. Galactosylhydroxylysyl glucosyltransferase is essential for the formation of the basement membrane; Mus musculus [Ruotsalainen 2006]
- aorta thoracica; Bos taurus [Henkel 1975]
- blood (distribution, not: erythrocytes); Homo sapiens [Leunis 1980]
- blood platelet; Homo sapiens [Kivirikko 1982, Barber 1971, Leunis 1980]
- blood platelet (intact platelets and isolated plasma membranes); Homo sapiens [Smith 1977]
- bone (embryo bone); Rattus norvegicus [Kivirikko 1982]
- brain; Takifugu rubripes [Tsukamoto 2013]
- cartilage (cartilage and cartilagenous bone); Gallus gallus [Myllylä 1975, Myllylä 1976]
- cartilage (cartilaginous ends of limb bone rudiments); Cavia porcellus [Bosmann 1968]
- cartilage (embryonic); Gallus gallus, Cavia porcellus [Kivirikko 1982, Myllylä 1975, Bosmann 1968, Myllylä 1976]
- CCD-19LU cell; Homo sapiens [Wang 2009]
- cell lysate; Mus musculus, Homo sapiens [Risteli 2009]
- culture medium; Mus musculus, Homo sapiens [Risteli 2009]
- dorsal fin; Takifugu rubripes [Tsukamoto 2013]
- embryo; Gallus gallus, Cavia porcellus, Takifugu rubripes [Kivirikko 1982, Myllylä 1979, Anttinen 1976, Tsukamoto 2013]
- embryo (14-15 days old); Gallus gallus [Risteli 1976, Myllylä 1975, Myllylä 1976, Anttinen 1978, Myllylä 1977]
- embryo (embryo bone); Rattus norvegicus [Kivirikko 1982]
- embryo (embryo cartilage); Gallus gallus, Cavia porcellus [Myllylä 1975, Bosmann 1968, Myllylä 1976]
- embryo (embryo liver); Gallus gallus [Bortolato 1992]
- embryo (embryonic skin); Cavia porcellus [Bosmann 1968]
- embryo embryo liver; Gallus gallus [Bortolato 1991]
- embryo RNA isolation from; Mus musculus [Ruotsalainen 2001]
- embryonic fibroblast; Homo sapiens [Dayer 2015]
- embryonic fibroblast cell line; Mus musculus [Risteli 2009]
- embryonic kidney cell line; Homo sapiens [Wang 2009]
- eye; Takifugu rubripes [Tsukamoto 2013]
- fibroblast; Homo sapiens [Risteli 2009]
- fibroblast (cultured skin fibroblasts); Homo sapiens [Kivirikko 1982]
- fibroblast (fetal lung WI-38 and IMR-90 diploid fibroblasts, in cell suspension culture); Homo sapiens [Carnicero 1981]
- fibrosarcoma cell line; Homo sapiens [Wang 2009]
- gastrocnemius; Rattus norvegicus [Han 1995]
- gill; Takifugu rubripes [Tsukamoto 2013]
- granulocyte; Homo sapiens [Leunis 1980]
- heart; Mus musculus, Takifugu rubripes [Salo 2006, Tsukamoto 2013]
- HEK-293 cell; Homo sapiens [Wang 2009]
- HT-1080 cell; Homo sapiens [Wang 2009]
- IMR-90 cell (fetal lung WI-38 and IMR-90 diploid fibroblasts, in cell suspension culture); Homo sapiens [Carnicero 1981]
- intestine; Takifugu rubripes [Tsukamoto 2013]
- keratinocyte; Homo sapiens [Watt 2015]
- kidney; Rattus norvegicus, Takifugu rubripes [Kivirikko 1982, Chang 1982, Tsukamoto 2013]
- kidney (in kidney the enzyme is located mainly intracellularly); Mus musculus [Salo 2006]
- liver; Gallus gallus, Rattus norvegicus [Kivirikko 1982]
- liver (embryo liver); Gallus gallus [Bortolato 1992]
- liver (lowest expression); Takifugu rubripes [Tsukamoto 2013]
- liver (the enzyme is located solely in the extracellular space); Mus musculus [Salo 2006]
- liver embryo liver; Gallus gallus [Bortolato 1991]
- lung; Mus musculus [Salo 2006]
- lung fibroblast cell line; Homo sapiens [Wang 2009]
- lymphoblastoid cell line; Homo sapiens [Salo 2008]
- lymphocyte; Homo sapiens [Leunis 1980]
- macrophage (peritoneal); Rattus norvegicus [Kivirikko 1982]
- MG-63 cell; Homo sapiens [Wang 2009]
- MRC-5 cell; Homo sapiens [Dayer 2015]
- muscle; Takifugu rubripes [Tsukamoto 2013]
- osteosarcoma cell; Homo sapiens [Wang 2009]
- ovary (highest expression); Takifugu rubripes [Tsukamoto 2013]
- plasma; Homo sapiens [Kivirikko 1982, Leunis 1980]
- rectus femoris; Rattus norvegicus [Han 1995]
- serum; Homo sapiens [Kivirikko 1982, Salo 2008, Wang 2012]
- skin; Cavia porcellus, Takifugu rubripes [Kivirikko 1982, Tsukamoto 2013]
- skin (cultured skin fibroblasts and skin extract); Homo sapiens [Kivirikko 1982]
- skin (embryonic skin); Cavia porcellus [Bosmann 1968]
- skin (epidermal basement membrane); Homo sapiens [Watt 2015]
- spleen; Mus musculus, Takifugu rubripes [Salo 2006, Tsukamoto 2013]
- swim bladder; Takifugu rubripes [Tsukamoto 2013]
- testis; Mus musculus [Salo 2006]
- vastus lateralis; Rattus norvegicus [Han 1995]
- WI-38 cell (fetal lung WI-38 and IMR-90 diploid fibroblasts, in cell suspension culture); Homo sapiens [Carnicero 1981]

Post-translational modification:
- structural domain fragment A of LH3 with GGT activity contains 2 N-glycosylation sites; Homo sapiens [Rautavuoma 2002]
- glycoprotein; Gallus gallus [Kivirikko 1982, Anttinen 1978, Myllylä 1977]

Variants:
- A668G, higher apparent molecular mass, reduced collagen galctosyltransferase, EC 2.4.1.50, and about 80% reduced glucosyltransferase activity, about 50% decreased lysyl hydroxylase activity, EC 1.14.11.4; Homo sapiens [Salo 2008]
- LH-deficient mutant, deficiency of LH3 glycosyltransferase activity decreases cell growth and increases lethality; Homo sapiens [Wang 2009]
- delT2071, lower apparent molecular mass, reduced collagen galctosyltransferase, EC 2.4.1.50, and about 50% reduced glucosyltransferase activity, complete loss of lysyl hydroxylase activity, EC 1.14.11.4; Homo sapiens [Salo 2008]
- mutagenesis of aspartates of the DXD-like motif in LH3 eliminates GGT activity; Homo sapiens [Wang 2002a]
- mutation of aspartates in the positions 187-191 significantly reduces GGT activity of LH3; Homo sapiens [Wang 2002b]
- overexpression of LH3, increased hydroxylation of lysyl residues and increased galactosylation and glucosylation of hydroxylysyl residues; Homo sapiens [Wang 2009]
- A195G/A434G/C882T/A1011G, reduced amount of LH3 in humans with epidermolysis bullosa simplex, only 30% GGT activity in cell lysate, only 40% GGT activity in the culture medium; Homo sapiens [Risteli 2009]
- A361G (mutant with reduced GGT activity); Caenorhabditis elegans [Wang 2002a]
- A380V (mutant with reduced GGT activity); Caenorhabditis elegans [Wang 2002a]
- A453I (mutant with a remarkably reduced GGT activity); Caenorhabditis elegans [Wang 2002a]
- A464I (no effect on GGT activity); Homo sapiens [Wang 2002a]
- C132I (mutant with dramatically reduced GGT activity); Caenorhabditis elegans [Wang 2002a]
- C144I (mutant with dramatically reduced GGT activity); Homo sapiens [Wang 2002a, Wang 2002b]
- D187A/D189A/D190A/D191A (the mutant shows unreduced lysyl hydroxylase 3 activity); Homo sapiens [Wang 2012]
- D331V (little effect on GGT activity); Caenorhabditis elegans [Wang 2002a]
- D392A (little effect on GGT activity); Homo sapiens [Wang 2002a]
- D669A (the mutant shows no lysyl hydroxylase 3 activity); Homo sapiens [Wang 2012]
- E371T (mutant with reduced GGT activity); Caenorhabditis elegans [Wang 2002a]
- E547K (mutant with increased GGT activity); Caenorhabditis elegans [Wang 2002a]
- F131L (mutant with markedly reduced GGT activity); Caenorhabditis elegans [Wang 2002a]
- F143L (mutant with reduced GGT activity); Homo sapiens [Wang 2002a]
- F372Y (little effect on GGT activity); Caenorhabditis elegans [Wang 2002a]
- H165S (mutant with reduced GGT activity); Caenorhabditis elegans [Wang 2002a]
- K482A (mutant with increased GGT activity); Caenorhabditis elegans [Wang 2002a]
- K674V (no effect on GGT activity); Caenorhabditis elegans [Wang 2002a]
- L124V (mutant with 40% inhibited GGT activity); Caenorhabditis elegans [Wang 2002a]
- L125V (mutant with 70% inhibited GGT activity); Caenorhabditis elegans [Wang 2002a]
- L136V (mutant with increased GGT activity); Homo sapiens [Wang 2002a]
- L137V (mutant with increased GGT activity); Homo sapiens [Wang 2002a]
- L192K (mutant with reduced GGT activity); Caenorhabditis elegans [Wang 2002a]
- L196I (mutant with markedly reduced GGT activity); Caenorhabditis elegans [Wang 2002a]
- L208I (mutant with markedly reduced GGT activity); Homo sapiens [Wang 2002a]
- L42K (mutant with increased GGT activity); Caenorhabditis elegans [Wang 2002a]
- L491M (mutant with little increased GGT activity); Caenorhabditis elegans [Wang 2002a]
- L562I (mutant with increased GGT activity); Caenorhabditis elegans [Wang 2002a]
- L591I (mutant with increased GGT activity); Caenorhabditis elegans [Wang 2002a]
- M406L (mutant with reduced GGT activity); Caenorhabditis elegans [Wang 2002a]
- M642L (mutant with increased GGT activity); Caenorhabditis elegans [Wang 2002a]
- M650L (no effect on GGT activity); Homo sapiens [Wang 2002a]
- M724A (little effect on GGT activity); Caenorhabditis elegans [Wang 2002a]
- MEF+/-, lysyl hydroxylase 3 knock-out mice, only 80% GGT activity in cell lysate, only 5% GGT activity in the culture medium; Mus musculus [Risteli 2009]
- N23S (lysyl hydroxylase 3 activity is reduced by nearly 50%); Homo sapiens [Wang 2012]
- P591N (no effect on GGT activity); Caenorhabditis elegans [Wang 2002a]
- Q613E (mutant with little increased GGT activity); Caenorhabditis elegans [Wang 2002a]
- R729A (the mutant shows no lysyl hydroxylase 3 activity); Homo sapiens [Wang 2012]
- S204C (mutant with reduced GGT activity); Caenorhabditis elegans [Wang 2002a]
- V622L (no effect on GGT activity); Caenorhabditis elegans [Wang 2002a]

Subunits:
- 2 * 80000, SDS-PAGE; Homo sapiens [Watt 2015]
- x * 81000, LH3 with GGT activity, SDS-PAGE; Homo sapiens [Wang 2002b]
- x * 84558, calculated from amino acid sequence; Takifugu rubripes [Tsukamoto 2013]
- x * 96000, LH3-V5/His fusion protein, SDS-PAGE; Mus musculus [Sricholpech 2012]
- dimer (two distinct catalytic sites at the N- and C-terminal boundaries of each monomer are separated by an accessory domain. Dimerization is essential for lysyl hydroxylase activity, whereas disruption of physiological dimers does not significantly perturb the N-terminal glycosyltransferase activities of LH3); Homo sapiens [Scietti 2018]
- homodimer (2 * 80000-85000, recombinant LH3 with GGT/GT activities, SDS-PAGE); Homo sapiens [Rautavuoma 2002]
- monomer (1 * 72000-78000, value depends on the gel composition, SDS-PAGE); Gallus gallus [Kivirikko 1982, Myllylä 1977]

Molecular weight:
- amino acid composition; Gallus gallus [Anttinen 1978]
- 180000 Da (LH3 with GGT activity, gel filtration); Homo sapiens [Rautavuoma 2002]
- 50000-55000 Da (gel filtration); Gallus gallus [Risteli 1976]
- 52000-54000 Da (gel filtration); Gallus gallus [Myllylä 1976, Anttinen 1976]
- 70000 Da (about); Gallus gallus [Anttinen 1978]
- 72000 Da (gel filtration); Bos taurus [Henkel 1975]
- 80000 Da (2 * 80000, SDS-PAGE); Homo sapiens [Watt 2015]
- 80000 Da (value about, Western blot); Homo sapiens [Salo 2008]
- 81000 Da (x * 81000, LH3 with GGT activity, SDS-PAGE); Homo sapiens [Wang 2002b]
- 84558 Da (x * 84558, calculated from amino acid sequence); Takifugu rubripes [Tsukamoto 2013]
- 85000 Da (SDS-PAGE); Homo sapiens [Wang 2009]
- 96000 Da (x * 96000, LH3-V5/His fusion protein, SDS-PAGE); Mus musculus [Sricholpech 2012]

pH optimum:
- pI: 4.2 and 8.1; Bos taurus [Henkel 1975]
- 5.7; Homo sapiens [Barber 1971]
- 5.8 (skin enzyme); Cavia porcellus [Bosmann 1968]
- 6-6.5 (2 pH-optima: 6-6.5 and 7.5-8, regardless of size of acceptor); Homo sapiens [Carnicero 1981]
- 6.5-7.5 (soluble enzyme); Homo sapiens [Smith 1977]
- 6.5-8; Homo sapiens [Smith 1977]
- 7; Gallus gallus, Homo sapiens [Myllylä 1975, Leunis 1980]
- 7-8 (membrane-bound enzyme); Homo sapiens [Smith 1977]
- 7.5-8 (2 pH-optima: 6-6.5 and 7.5-8, regardless of size of acceptor); Homo sapiens [Carnicero 1981]
- 8.3 (2 pH-optima: 8.3 and 9.9); Bos taurus [Henkel 1975]
- 9.9 (2 pH-optima: 8.3 and 9.9); Bos taurus [Henkel 1975]

pH range:
- 4-11.5 (about half-maximal activity at pH 4.0 and 11.5); Bos taurus [Henkel 1975]
- 5.2-6.5 (about half-maximal activity at pH 5.2 and 6.5); Homo sapiens [Barber 1971]

References:
[Kivirikko 1982] Kivirikko, K.I.; Myllylä, R. Posttranslational enzymes in the biosynthesis of collagen: intracellular enzymes (1982), Methods Enzymol., 82, 245-304.
[Rautavuoma 2002] Rautavuoma, K.; Takaluoma, K.; Passoja, K.; Pirskanen, A.; Kvist, A.P.; Kivirikko, K.I.; Myllyharju, J. Characterization of three fragments that constitute the monomers of the human lysyl hydroxylase isoenzymes 1-3: The 30-kDa N-terminal fragment is not required for lysyl hydroxylase activity (2002), J. Biol. Chem., 277, 23084-23091.
[Wang 2002a] Wang, C.; Risteli, M.; Heikkinen, J.; Hussa, A.K.; Uitto, L.; Myllyla, R. Identification of amino acids important for the catalytic activity of the collagen glucosyltransferase associated with the multifunctional lysyl hydroxylase 3 (LH3) (2002), J. Biol. Chem., 277, 18568-18573.
[Carnicero 1981] Carnicero, H.H.; Adamany, A.M.; Englard, S. Collagen glucosyl- and galactosyltransferases of cultured human fetal lung fibroblasts (1981), Arch. Biochem. Biophys., 210, 678-690.
[Risteli 1976] Risteli, L.; Myllylä, R.; Kivirikko, K.I. Affinity chromatography of collagen glycosyltransferases on collagen linked to agarose (1976), Eur. J. Biochem., 67, 197-202.
[Myllylä 1975] Myllylä, R.; Risteli, L.; Kivirikko, K.I. Assay of collagen-galactosyltransferase and collagen-glucosyltransferase activities and preliminary characterization of enzymic reactions with transferases from chick-embryo cartilage (1975), Eur. J. Biochem., 52, 401-410.
[Bosmann 1968] Bosmann, H.B.; Eylar, E.H. Attachment of carbohydrate to collagen. Isolation, purification and properties of the glucosyl transferase (1968), Biochem. Biophys. Res. Commun., 30, 89-94.
[Bortolato 1992] Bortolato, M.; Radisson, J.; Azzar, G.; Got, R. Studies on the mechanism of different collagen glucosyltransferase reactions (Golgi apparatus, smooth endoplasmic reticulum, rough endoplasmic reticulum) in chick embryo liver (1992), Int. J. Biochem., 24, 243-248.
[Bortolato 1991] Bortolato, M.; Azzar, G.; Farjanel, J.; Got, R. Solubilization of UDP-glucose collagen glucosyltransferase activities from chick embryo liver: Golgi apparatus, smooth and rough endoplasmic reticulum (1991), Int. J. Biochem., 23, 897-900.
[Chang 1982] Chang, A.Y.; Noble, R.E. Carminic acid, a non-competitive inhibitor of kidney UDP-glucose:galactosylhydroxylysine-collagen glucosyltransferase (1982), Int. J. Biochem., 14, 691-694.
[Myllylä 1976] Myllylä, R.; Risteli, L.; Kivirikko, K.I. Collagen glucosyltransferase. Partial purification and characterization of the enzyme from whole chick embryos and chick-embryo cartilage (1976), Eur. J. Biochem., 61, 59-67.
[Henkel 1975] Henkel, W.; Buddecke, E. Purification and properties of UDP-glucose galactosylhydroxylysine collagen glucosyltransferase (EC 2.4.1.?) from bovine arterial tissue (1975), Hoppe-Seyler's Z. Physiol. Chem., 356, 921-928.
[Anttinen 1978] Anttinen, H.; Myllylä, R.; Kivirikko, K.I. Further characterization of galactosylhydroxylysyl glucosyltransferase from chick embryos. Amino acid composition and acceptor specificity (1978), Biochem. J., 175, 737-742.
[Myllylä 1979] Myllylä, R.; Anttinen, H.; Kivirikko, K.I. Metal activation of galactosylhydroxylysyl glucosyltransferase, an intracellular enzyme of collagen biosynthesis (1979), Eur. J. Biochem., 101, 261-269.
[Anttinen 1976] Anttinen, H.; Kivirikko, K.I. Affinity chromatography of collagen glucosyltransferase on a UDP-glucose derivative coupled to agarose (1976), Biochim. Biophys. Acta, 429, 750-758.
[Myllylä 1977] Myllylä, R.; Anttinen, H.; Risteli, L.; Kivirikko, K.I. Isolation of collagen glucosyltransferase as a homogeneous protein from chick embryos (1977), Biochim. Biophys. Acta, 480, 113-121.
[Barber 1971] Barber, A.J.; Jamieson, G.A. Platelet collagen adhesion characterization of collagen glucosyltransferase of plasma membranes of human blood platelets (1971), Biochim. Biophys. Acta, 252, 533-545.
[Leunis 1980] Leunis, J.C.; Smith, D.F.; Nwokoro, N.; Fishback, B.L.; Wu, C.; Jamieson, G.A. The distribution of collagen:glucosyltransferase in human blood cells and plasma (1980), Biochim. Biophys. Acta, 611, 79-86.
[Smith 1977] Smith, D.F.; Wu, C.; Jamieson, G.A. Characterization of human platelet UDPglucose-collagen glucosyltransferase using a new rapid assay (1977), Biochim. Biophys. Acta, 483, 263-278.
[Han 1995] Han, X.; Karpakka, J.; Kainulainen, H.; Takala, T.E.S. Effects of streptozotocin-induced diabetes, physical training and their combination on collagen biosynthesis in rat skeletal muscle (1995), Acta Physiol. Scand., 155, 9-16.
[Wang 2002b] Wang, C.; Luosujärvi, H.; Heikkinen, J.; Risteli, M.; Uitto, L.; Myllylä, R. The third activity for lysyl hydroxylase 3: galactosylation of hydroxylysyl residues in collagens in vitro (2002), Matrix Biol., 21, 559-566.
[Ruotsalainen 2001] Ruotsalainen, H.; Vanhatupa, S.; Tampio, M.; Sipilä, L.; Valtavaara, M.; Myllylä, R. Complete genomic structure of mouse lysyl hydroxylase 2 and lysyl hydroxylase 3/collagen glucosyltransferase (2001), Matrix Biol., 20, 137-146.
[Ruotsalainen 2006] Ruotsalainen, H.; Sipilae, L.; Vapola, M.; Sormunen, R.; Salo, A.M.; Uitto, L.; Mercer, D.K.; Robins, S.P.; Risteli, M.; Aszodi, A.; Faessler, R.; Myllylae, R. Glycosylation catalyzed by lysyl hydroxylase 3 is essential for basement membranes (2006), J. Cell Sci., 119, 625-635.
[Salo 2006] Salo, A.M.; Wang, C.; Sipilae, L.; Sormunen, R.; Vapola, M.; Kervinen, P.; Ruotsalainen, H.; Heikkinen, J.; Myllylae, R. Lysyl hydroxylase 3 (LH3) modifies proteins in the extracellular space, a novel mechanism for matrix remodeling (2006), J. Cell. Physiol., 207, 644-653.
[Salo 2008] Salo, A.M.; Cox, H.; Farndon, P.; Moss, C.; Grindulis, H.; Risteli, M.; Robins, S.P.; Myllylae, R. A connective tissue disorder caused by mutations of the lysyl hydroxylase 3 gene (2008), Am. J. Hum. Genet., 83, 495-503.
[Risteli 2009] Risteli, M.; Ruotsalainen, H.; Salo, A.M.; Sormunen, R.; Sipilae, L.; Baker, N.L.; Lamande, S.R.; Vimpari-Kauppinen, L.; Myllylae, R. Reduction of lysyl hydroxylase 3 causes deleterious changes in the deposition and organization of extracellular matrix (2009), J. Biol. Chem., 284, 28204-28211.
[Wang 2009] Wang, C.; Kovanen, V.; Raudasoja, P.; Eskelinen, S.; Pospiech, H.; Myllylae, R. The glycosyltransferase activities of lysyl hydroxylase 3 (LH3) in the extracellular space are important for cell growth and viability (2009), J. Cell. Mol. Med., 13, 508-521.
[Sricholpech 2012] Sricholpech, M.; Perdivara, I.; Yokoyama, M.; Nagaoka, H.; Terajima, M.; Tomer, K.B.; Yamauchi, M. Lysyl hydroxylase 3-mediated glucosylation in type I collagen: molecular loci and biological significance (2012), J. Biol. Chem., 287, 22998-23009.
[Wang 2012] Wang, C.; Ristiluoma, M.M.; Salo, A.M.; Eskelinen, S.; Myllylae, R. Lysyl hydroxylase 3 is secreted from cells by two pathways (2012), J. Cell. Physiol., 227, 668-675.
[Tsukamoto 2013] Tsukamoto, H.; Yokoyama, Y.; Suzuki, T.; Mizuta, S.; Yoshinaka, R.; Akahane, Y. Cloning and expression of cDNA encoding lysyl hydroxylase 1, 2 and 3 in tiger puffer Takifugu rubripes (2013), Comp. Biochem. Physiol. B, 166, 123-132.
[Dayer 2015] Dayer, C.; Stamenkovic, I. Recruitment of matrix metalloproteinase-9 (MMP-9) to the fibroblast cell surface by lysyl hydroxylase 3 (lh3) triggers transforming growth factor-beta (TGF-beta) activation and fibroblast differentiation (2015), J. Biol. Chem., 290, 13763-13778.
[Watt 2015] Watt, S.A.; Dayal, J.H.; Wright, S.; Riddle, M.; Pourreyron, C.; McMillan, J.R.; Kimble, R.M.; Prisco, M.; Gartner, U.; Warbrick, E.; McLean, W.H.; Leigh, I.M.; McGrath, J.A.; Salas-Alanis, J.C.; Tolar, J.; South, A.P. Lysyl hydroxylase 3 localizes to epidermal basement membrane and is reduced in patients with recessive dystrophic epidermolysis bullosa (2015), PLoS ONE, 10, e0137639.
[Risteli 2014] Risteli, M.; Ruotsalainen, H.; Bergmann, U.; Venkatraman Girija, U.; Wallis, R.; Myllylae, R. Lysyl hydroxylase 3 modifies lysine residues to facilitate oligomerization of mannan-binding lectin (2014), PLoS ONE, 9, e113498.
[Scietti 2018] Scietti, L.; Chiapparino, A.; De Giorgi, F.; Fumagalli, M.; Khoriauli, L.; Nergadze, S.; Basu, S.; Olieric, V.; Cucca, L.; Banushi, B.; Profumo, A.; Giulotto, E.; Gissen, P.; Forneris, F. Molecular architecture of the multifunctional collagen lysyl hydroxylase and glycosyltransferase LH3 (2018), Nat. Commun., 9, 3163 .